Organism: Homo sapiens
Location: Cytoplasmic
General function: Involved in structural molecule activity
Specific function: Tubulin is the major constituent of microtubules. It binds two moles of GTP, one at an exchangeable site on the beta chain and one at a non-exchangeable site on the alpha-chain
Domains: Tubulin (PF00091), Tubulin_C (PF03953)

Associated metabolites:
Guanosine triphosphate

Gene Ontology:
Component: protein complex; macromolecular complex; microtubule
Function: structural molecule activity; gtpase activity; guanyl nucleotide binding; gtp binding; guanyl ribonucleotide binding; binding; nucleoside-triphosphatase activity; nucleotide binding; catalytic activity; pyrophosphatase activity; hydrolase activity, acting on acid anhydrides, in phosphorus-containing anhydrides; hydrolase activity, acting on acid anhydrides; hydrolase activity; purine nucleotide binding
Process: macromolecular complex assembly; cellular protein complex assembly; microtubule-based process; microtubule-based movement; cellular process; protein polymerization; cellular component assembly; cellular component organization; cellular component organization or biogenesis; protein complex assembly

References:
PMID 15489334, PMID 15164054, PMID 19524510, PMID 11731935

Protein: Tubulin beta-8 chain (gene TUBB8, UniProt Q3ZCM7, HMDBP08605, locus 10p15.3)